Organism: Pseudoalteromonas atlantica (strain T6c / ATCC BAA-1087)

Member: 4-hydroxybenzoate octaprenyltransferase, gene ubiA (Patl_0067), UniProt Q15ZT9, EC 2.5.1.39
  all-trans-octaprenyl diphosphate + 4-hydroxybenzoate = 4-hydroxy-3-(all-trans-octaprenyl)benzoate + diphosphate [RHEA:27782]
  Cofactors: Mg(2+)
  Location: Cell inner membrane; Multi-pass membrane protein
  Function: Catalyzes the prenylation of para-hydroxybenzoate (PHB) with an all-trans polyprenyl group. Mediates the second step in the final reaction sequence of ubiquinone-8 (UQ-8) biosynthesis, which is the condensation of the polyisoprenoid side chain with PHB, generating the first membrane-bound Q intermediate 3-octaprenyl-4-hydroxybenzoate.
  Evidence for the pathway: by sequence model
Member: Probable chorismate pyruvate-lyase, gene ubiC (Patl_0066), UniProt Q15ZU0, EC 4.1.3.40
  chorismate = 4-hydroxybenzoate + pyruvate [RHEA:16505]
  Location: Cytoplasm
  Evidence for the pathway: by sequence model

Pathway: ubiquinone biosynthesis (cofactor biosynthesis) in Pseudoalteromonas atlantica (strain T6c / ATCC BAA-1087).
